Pathway: pyridoxine 5'-phosphate biosynthesis
Organism: Pelobacter propionicus (strain DSM 2379 / NBRC 103807 / OttBd1)

Class: Cofactor biosynthesis

Sub-pathway: pyridoxine 5'-phosphate from D-erythrose 4-phosphate
Step 5 of 5: Pyridoxine 5'-phosphate synthase, gene pdxJ (Ppro_2257), UniProt A1AR94, EC 2.6.99.2
  3-amino-2-oxopropyl phosphate + 1-deoxy-D-xylulose 5-phosphate = pyridoxine 5'-phosphate + phosphate + 2 H2O + H(+) [RHEA:15265]
  Location: Cytoplasm
  Function: Catalyzes the complicated ring closure reaction between the two acyclic compounds 1-deoxy-D-xylulose-5-phosphate (DXP) and 3-amino-2-oxopropyl phosphate (1-amino-acetone-3-phosphate or AAP) to form pyridoxine 5'-phosphate (PNP) and inorganic phosphate.
  Evidence for the pathway: by sequence model
